Reaction: primary alkyl sulfate ester,2-oxoglutarate:oxygen oxidoreductase (sulfate-hydrolyzing)
KEGG reaction R12778

Equation
Alkyl sulfate + 2-Oxoglutarate + Oxygen <=> Aldehyde + Succinate + CO2 + Sulfate

Compounds
  Oxygen (C00007, O2)
  CO2 (C00011, CO2)
  2-Oxoglutarate (C00026, C5H6O5)
  Succinate (C00042, C4H6O4)
  Sulfate (C00059, H2SO4)
  Aldehyde (C00071, CHOR)
  Alkyl sulfate (C02000, HSO4R)

Enzymes
  alkyl sulfatase (EC 1.14.11.77)

Cross-references
  RHEA: 65719
